Reaction: N,N-Dimethyl-1,4-phenylenediamine + Benzyloxycarbonyl-Gln-Ala <-> NH3 + Protein N5-alkylglutamine (SABIO-RK)
MetaNetX Reaction: MNXR132972

Cavia porcellus: protein-glutamine gamma-glutamyltransferase (EC 2.3.2.13), Q7M0F8. Source: Tissue transglutaminase acylation: Proposed role of conserved active site Tyr and Trp residues revealed by molecular modeling of peptide substrate binding (PMID 15010546).
  - Benzyloxycarbonyl-Gln-Ala + N,N-Dimethyl-1,4-phenylenediamine => NH3 + Protein N5-alkylglutamine; tissue liver; rate law Ping Pong (modified); pH 7, 37 °C; concentration(Benzyloxycarbonyl-Gln-Ala) 0.00038 to 0.0095 M, kcat/Km(Benzyloxycarbonyl-Gln-Ala) 433.3 M^-1 s^-1, kcat 0.85 s^-1, Km(Benzyloxycarbonyl-Gln-Ala) 0.0019 ± 0.0006 M